Organism: Arabidopsis thaliana
Source: UbiBrowser, known E3 ligase substrates

Substrates (2):
- JAZ1 (jasmonate-zim-domain protein 1): PMID 22199232
- JAZ3 (jasmonate-zim-domain protein 3): PMID 22199232

E3 family: Other
E3 ubiquitin ligase: COI1 (RNI-like superfamily protein)
